A compound

Properties
Formula: C14H20N2
Exact mass: 216.1626
Mol weight: 216.322

Classification
Narcotics and psychotropics in Japan [br08308.html] > Narcotics by Cabinet Order Article 1 (157 substances)

This compound is N,N-Diethyltryptamine.
KEGG compound C22726
Also called: 3-(2-Diethylaminoethyl)indole; DET

Cross-references
CAS: 61-51-8
